MNXR120532: aryl-alcohol dehydrogenase

Reaction: NADH + 3-hydroxy-5-methylbenzaldehyde + H(+) = 3-(hydroxymethyl)-5-methylphenol + NAD(+)
Mass and charge balanced.
Compounds:
- NADH (MNXM10; chebi:57945), C21H27N7O14P2, charge -2, SMILES NC(=O)C1=CN([C@@H]2O[C@H](COP(=O)([O-])OP(=O)([O-])OC[C@H]3O[C@@H](N4C=NC5=C4N=CN=C5N)[C@H](O)[C@@H]3O)[C@@H](O)[C@H]2O)C=CC1
- 3-hydroxy-5-methylbenzaldehyde (MNXM164234; metacycM:CPD-18279), C8H8O2, charge 0, SMILES CC1=CC(O)=CC(C=O)=C1
- H(+) (MNXM1; mnx:PROTON), H, charge 1, SMILES [H+]
- 3-(hydroxymethyl)-5-methylphenol (MNXM164204; metacycM:CPD-18277), C8H10O2, charge 0, SMILES CC1=CC(O)=CC(CO)=C1
- NAD(+) (MNXM8; chebi:57540), C21H26N7O14P2, charge -1, SMILES NC(=O)C1=CC=C[N+]([C@@H]2O[C@H](COP(=O)([O-])OP(=O)([O-])OC[C@H]3O[C@@H](N4C=NC5=C4N=CN=C5N)[C@H](O)[C@@H]3O)[C@@H](O)[C@H]2O)=C1
EC numbers: 1.1.1.90 (aryl-alcohol dehydrogenase)

The same reaction in each source database:
- MetaCyc RXN-16954: 3-(hydroxymethyl)-5-methylphenol + NAD+ => 3-hydroxy-5-methylbenzaldehyde + H+ + NADH
- ModelSEED rxn41268: NAD + 3-(hydroxymethyl)-5-methylphenol = NADH + H+ + 3-hydroxy-5-methylbenzaldehyde
